MNXR168583: reaction in the MetaNetX namespace

Reaction: UDP (MNXM1102128) + an N-(2-hydroxyacyl)-beta-D-galactosyl-sphinganine (MNXM158289) = UDP-alpha-D-galactose (MNXM1104754) + an N-(2-hydroxyacyl)-sphinganine (MNXM163453)
Not balanced or not checked.
Compounds:
- UDP (MNXM1102128; chebi:58223), C9H11N2O12P2, charge -3, SMILES O=C1C=CN([C@@H]2O[C@H](COP(=O)([O-])OP(=O)([O-])[O-])[C@@H](O)[C@H]2O)C(=O)N1
- an N-(2-hydroxyacyl)-beta-D-galactosyl-sphinganine (MNXM158289; chebi:83249), C26H50NO9*, charge 0, SMILES [*]C(O)C(=O)N[C@@H](CO[C@@H]1O[C@H](CO)[C@H](O)[C@H](O)[C@H]1O)[C@H](O)CCCCCCCCCCCCCCC
- UDP-alpha-D-galactose (MNXM1104754; chebi:66914), C15H22N2O17P2, charge -2, SMILES O=C1C=CN([C@@H]2O[C@H](COP(=O)([O-])OP(=O)([O-])O[C@H]3O[C@H](CO)[C@H](O)[C@H](O)[C@H]3O)[C@@H](O)[C@H]2O)C(=O)N1
- an N-(2-hydroxyacyl)-sphinganine (MNXM163453; chebi:83247), C20H40NO4*, charge 0, SMILES [*]C(O)C(=O)N[C@@H](CO)[C@H](O)CCCCCCCCCCCCCCC

The same reaction in each source database:
- Rhea 44892: an N-(2-hydroxyacyl)-sphinganine + UDP-alpha-D-galactose = an N-(2-hydroxyacyl)-beta-D-galactosyl-sphinganine + UDP + H(+)
